Compound: Deoxycorticosterone acetate
KEGG compound C14554
Also called: 21-Acetoxypregn-4-ene-3,20-dione; Percotol

Properties:
  Formula: C23H32O4
  Exact mass: 372.2301
  Mol weight: 372.50

Comment:
  Same as: D03698

Cross-references:
  CAS: 56-47-3
  PubChem: 17395554
  ChEBI: 34671
  J-GLOBAL: J4.569A
